Reaction: S-adenosyl-L-homocysteine (MNXM1102167) + H(+) (MNXM1) + (24R)-24-methylcycloart-25-en-3beta-ol (MNXM4164) = S-adenosyl-L-methionine (MNXM1363767) + cycloartenol (MNXM1364405)
Mass and charge balanced.
Compounds:
- S-adenosyl-L-homocysteine (MNXM1102167; chebi:57856), C14H20N6O5S, charge 0, SMILES NC1=NC=NC2=C1N=CN2[C@@H]1O[C@H](CSCC[C@H]([NH3+])C(=O)[O-])[C@@H](O)[C@H]1O
- H(+) (MNXM1; mnx:PROTON), H, charge 1, SMILES [H+]
- (24R)-24-methylcycloart-25-en-3beta-ol (MNXM4164; chebi:15576), C31H52O, charge 0, SMILES C=C(C)[C@H](C)CC[C@@H](C)[C@H]1CC[C@@]2(C)[C@@H]3CC[C@H]4C(C)(C)[C@@H](O)CC[C@@]45C[C@@]35CC[C@]12C
- S-adenosyl-L-methionine (MNXM1363767; chebi:59789), C15H23N6O5S, charge 1, SMILES C[S+](CC[C@H]([NH3+])C(=O)[O-])C[C@H]1O[C@@H](N2C=NC3=C2N=CN=C3N)[C@H](O)[C@@H]1O
- cycloartenol (MNXM1364405; chebi:17030), C30H50O, charge 0, SMILES CC(C)=CCC[C@@H](C)[C@H]1CC[C@@]2(C)[C@@H]3CC[C@H]4C(C)(C)[C@@H](O)CC[C@@]45C[C@@]35CC[C@]12C

The same reaction in each source database:
- KEGG: S-Adenosyl-L-methionine + Cycloartenol <=> S-Adenosyl-L-homocysteine + (24R)-24-Methylcycloart-25-en-3-beta-ol
- ModelSEED: S-Adenosyl-L-methionine + Cycloartenol = S-Adenosyl-homocysteine + H+ + (24R)-24-Methylcycloarta-25-en-3-beta-ol

Names: S-adenosyl-L-methionine:cycloartenol 24-C-methyltransferase; R05760; cycloartenol 24-C-methyltransferase; sterol C-methyltransferase
EC numbers: 2.1.1.142 (cycloartenol 24-C-methyltransferase)
Source identifiers: KEGG R05760, ModelSEED rxn04013
MetaNetX MNXR149317
